Pathway: 1,4-dihydroxy-2-naphthoate biosynthesis
Organism: Haloquadratum walsbyi (strain DSM 16790 / HBSQ001)

Class: Quinol/quinone metabolism

Sub-pathway: 1,4-dihydroxy-2-naphthoate from chorismate
Step 2 of 7: 2-succinyl-5-enolpyruvyl-6-hydroxy-3-cyclohexene-1-carboxylate synthase, gene menD (HQ_1873A), UniProt Q18J11, EC 2.2.1.9
  isochorismate + 2-oxoglutarate + H(+) = 5-enolpyruvoyl-6-hydroxy-2-succinyl-cyclohex-3-ene-1-carboxylate + CO2 [RHEA:25593]
  Cofactors: Mg(2+), Mn(2+), thiamine diphosphate
  Function: Catalyzes the thiamine diphosphate-dependent decarboxylation of 2-oxoglutarate and the subsequent addition of the resulting succinic semialdehyde-thiamine pyrophosphate anion to isochorismate to yield 2-succinyl-5-enolpyruvyl-6-hydroxy-3-cyclohexene-1-carboxylate (SEPHCHC).
  Evidence for the pathway: by sequence model
